MNXR180136: TR_met985_c_v

Reaction: N-acetyl-beta-D-glucosamine 6-phosphate (MNXM1364174) [side 1] = N-acetyl-beta-D-glucosamine 6-phosphate (MNXM1364174) [side 2]
Mass and charge balanced. Transport between compartments.
Compounds:
- N-acetyl-beta-D-glucosamine 6-phosphate (MNXM1364174; chebi:58826), C8H14NO9P, charge -2, SMILES CC(=O)N[C@@H]1[C@@H](O)[C@H](O)[C@@H](COP(=O)([O-])[O-])O[C@H]1O

The same reaction in each source database:
- ModelSEED rxn32306 (TR_met985_c_v): N-Acetyl-D-glucosamine 6-phosphate [inside] = N-Acetyl-D-glucosamine 6-phosphate [outside]
